PLD6 (phospholipase D family, member 6)
Signalling relations curated in SPIKE. Organism: Homo sapiens.

- Upstream: MYC activates (+) PLD6 by transcription regulation. MYC putative target genes [Zeller 2006, PMID 17093053]